Class: enzyme

Ligands:
1. ABD-1970 (inhibitor, inhibition; pIC50 8.5; rat; PMID 30305428)
2. ABD-1970 (inhibitor, inhibition; pIC50 7.8; mouse; PMID 30305428)
3. ABD-1970 (inhibitor, inhibition; pIC50 7.7; human; PMID 30305428)
4. ABX-1431 (inhibitor, irreversible inhibition, selective; pIC50 7.8; human; PMID 30067909)
5. ABX-1431 (inhibitor, irreversible inhibition; pIC50 7.6; mouse; PMID 30067909)
6. CAY10499 (inhibitor, inhibition; pIC50 6.8; human; PMID 25669350)
7. JJKK 048 (inhibitor, inhibition, selective; pIC50 9.3; human; PMID 23521796)
8. JNJ-42226314 (inhibitor, inhibition, selective; pIC50 8.9; human; PMID 31818916)
9. JZL184 (inhibitor, inhibition, selective; pIC50 8.1; human; PMID 19029917)
10. JZL184 (inhibitor, irreversible inhibition; pIC50 8.4; human; PMID 22542104)
11. JZL195 (inhibitor, inhibition; pIC50 8.4; human; PMID 19918051)
12. KML29 (inhibitor, inhibition, selective; pIC50 8.5; human; PMID 22542104)
13. LEI-515 (inhibitor, inhibition; pIC50 9.3; human; PMID 38052772)
14. MAGLi 432 (inhibitor, inhibition; pIC50 8.4; human)
15. MAGLi 432 (inhibitor, inhibition; pIC50 8.5; mouse)
16. MJN110 (inhibitor, inhibition; pIC50 8.0; human; PMID 23731016)
17. SA-57 (inhibitor, inhibition; pIC50 6.4; mouse; PMID 22860211)
18. SA-57 (inhibitor, inhibition; pIC50 5.8; human; PMID 22860211)
19. compound 36 [PMID: 32429662] (inhibitor, inhibition; pIC50 7.8; human; PMID 32429662)
20. compound 4f [PMID: 34328319] (inhibitor, inhibition; pIC50 8.2; human; PMID 34328319)
21. irafamdastat (inhibitor, inhibition; pIC50 6.0-7.0; human)
22. pristimerin (inhibitor, inhibition; pIC50 7.0; rat; PMID 33766770)

Rank order of potency: 2-oleoyl glycerol = 2-arachidonoylglycerol >> anandamide (Human)

Target: monoacylglycerol lipase
Family: 2-Acylglycerol ester turnover; Hydrolases & Lipases; S33: Prolyl aminopeptidase
Genes: human MGLL; mouse Mgll; rat Mgll